Text mining of the figure suggests these Homo sapiens genes: AHR, STAT3, FOXP3, IL32, FOXO3, CD80, CD28

Caption: Induction and maintenance of IDO in dendritic cells. DCs can express the immunosuppressive enzyme, indoleamine 2,3-dioxygenase (IDO) in response to many immunogenic and tolerogenic molecules. Agonists for IDO induction in DCs include cytokines, Toll-like Receptor (TLR) ligands, co-stimulatory/co-inhibitory molecules and tryptophan catabolites. DCs may also secrete factors that work in an autocrine fashion to elicit IDO; conversely, other cells of the immune system, such as T-cells, can also influence the induction of tryptophan catabolism in DCs. Although IDO can be induced through short-lived signals, expression of IDO in DCs is often maintained long term. Plausible mechanisms involved in IDO maintenance include persistent T-regulatory cell:DC interactions, TGFβ signaling and/or the kynurenine-aryl-hydrocarbon receptor (AhR) pathway.
Paper: Indoleamine 2,3-Dioxygenase and Dendritic Cell Tolerogenicity. Jamie L. Harden, et al. Immunol Invest. ;41(0):738-764. PMC3645912, Figure 1
Pathway figure: Induction and maintenance of IDO in dendritic cells
